Pathway: menaquinone biosynthesis
Organism: Shewanella sp. (strain ANA-3)

Class: Quinol/quinone metabolism

Member: 2-succinyl-5-enolpyruvyl-6-hydroxy-3-cyclohexene-1-carboxylate synthase, gene menD (Shewana3_3965), UniProt A0L2B4, EC 2.2.1.9
  isochorismate + 2-oxoglutarate + H(+) = 5-enolpyruvoyl-6-hydroxy-2-succinyl-cyclohex-3-ene-1-carboxylate + CO2 [RHEA:25593]
  Cofactors: Mg(2+), Mn(2+), thiamine diphosphate
  Evidence for the pathway: by sequence model

Sub-pathway: menaquinol from 1,4-dihydroxy-2-naphthoate
Step 2 of 2: Ubiquinone/menaquinone biosynthesis C-methyltransferase UbiE, gene ubiE (Shewana3_3725), UniProt A0L1M4, EC 2.1.1.163, 2.1.1.201
  a 2-demethylmenaquinol + S-adenosyl-L-methionine = a menaquinol + S-adenosyl-L-homocysteine + H(+) [RHEA:42640]
  a 2-methoxy-6-(all-trans-polyprenyl)benzene-1,4-diol + S-adenosyl-L-methionine = a 5-methoxy-2-methyl-3-(all-trans-polyprenyl)benzene-1,4-diol + S-adenosyl-L-homocysteine + H(+) [RHEA:28286]
  Evidence for the pathway: by sequence model
